Finding memo: versatile interactions of the VPS10p-Domain receptors in Alzheimer’s disease
Finding memo: versatile interactions of the VPS10p-Domain receptors in Alzheimer’s disease. Alena Salasova, et al. Mol Neurodegener. 2022;17:74. PMC9673319, F8

SorCS3 localization and AD-related signaling. SorCS3 predominantly displays somatodendritic localization, especially at the plasma membrane where it binds its ligands. It is also found in axons but at minor extent. Box A) SorCS3 is a downstream effector of transcription factor Tbr1, which restricts dendritic projections to their synaptic targets during development (left panel). Moreover, SorCS3 transcription is inducible upon various external stimuli such as LTP, seizures or fear conditioning (right panel). Box B) SorCS3 signaling is involved in amoyloidogenic pathway. SorCS3 overexpression (OE) reduces γ-secretase activity and APP processing resulting in lower production and secretion of Aβ. SorCS3 gain of function is thus neuroprotective against accumulation of Aβ oligomers. In contrast, SorCS3 downregulation (KD) results in an enhanced γ-secretase activity and thus larger formation and secretion of Aβ into the extracellular space. Thus, SorCS3 loss of function is neurotoxic as it promotes the amyloidogenic pathway. However, molecular mechanisms behind these observations are unknown. Box C) SorCS3 can signal upon its ligands’ binding already as a proform. Both SorCS3 isoforms bind proNGF and NGF, however the functional consequences remain unknown. SorCS3 can bind TrkB, by which it blunts BDNF-mediated TrkB activation. It is believed that this signaling axis is important for energy metabolism balance. Box D) SorCS3 signaling at the synapse is critical for memory formation and consolidation of excitatory neurons. SorCS3 resides at the postsynaptic side of excitatory neurons where it interacts with PSD95 and probably with PICK1 (the interaction was shown only in the HEK293 cells), which was suggested to mediate the endocytosis and sorting of AMPA receptors, a critical step for GluR- and NMDAR-dependent long-term depression (LTD), spatial learning and fear extinction memory. Notably, Sorcs3 expression is upregulated in engram neurons during memory formation

Candidate Homo sapiens genes, from OCR of the figure and alias matching: SORCS3, APP, PSEN2, PSEN1, ABO, NGF, PSD, PICK1
Candidate Mus musculus genes, from OCR of the figure and alias matching: Sorcs3, oe, App, Psen2, Psen1, Abo, Ngf, Psd, Pick1
